Automatic matches of the figure's words to Homo sapiens gene names (unchecked): ADA, CD38, ADO, AR, ENPP1, PIR

Caption: Extracellular and intracellular (canonical and non-canonical) adenosinergic pathways. In (A) biochemical interactions in the adenosine (ADO) pathway and in (B) cellular receptors in the ADO pathway.
Paper: Inhibition of the Adenosinergic Pathway in Cancer Rejuvenates Innate and Adaptive Immunity. Juliana Hofstätter Azambuja, et al. Int J Mol Sci. 2019 Nov;20(22):5698. PMC6888217, F1
Pathway figure: Extracellular and intracellular (canonical and non-canonical) adenosinergic pathways
